# mmu-miR-1843a-3p

Organism: Mus musculus
Source: miRTarBase
Content: experimentally tested microRNA to target interactions; genes are those of the organism named

Weak evidence from HITS-CLIP, PMID 21258322 (3):
Slc6a20b Slc17a5 Prdm2

Weak evidence from HITS-CLIP, PMID 23142080 (1):
Gnptg

Weak evidence from HITS-CLIP, PMID 23597149 (1):
Acot11
